Pathway: pyridoxine 5'-phosphate biosynthesis
Organism: Myxococcus xanthus (strain DK1622)

Class: Cofactor biosynthesis

Sub-pathway: pyridoxine 5'-phosphate from D-erythrose 4-phosphate
Step 3 of 5: Phosphoserine aminotransferase, gene serC (MXAN_4948), UniProt Q1D2L9, EC 2.6.1.52
  O-phospho-L-serine + 2-oxoglutarate = 3-phosphooxypyruvate + L-glutamate [RHEA:14329]
  4-(phosphooxy)-L-threonine + 2-oxoglutarate = (R)-3-hydroxy-2-oxo-4-phosphooxybutanoate + L-glutamate [RHEA:16573]
  Cofactors: pyridoxal 5'-phosphate
  Location: Cytoplasm
  Function: Catalyzes the reversible conversion of 3-phosphohydroxypyruvate to phosphoserine and of 3-hydroxy-2-oxo-4-phosphonooxybutanoate to phosphohydroxythreonine.
  Evidence for the pathway: by sequence model
